Pathway: XMP biosynthesis via salvage pathway
Organism: Salmonella paratyphi A (strain ATCC 9150 / SARB42)

Class: Purine metabolism

Sub-pathway: XMP from xanthine
Step 1 of 1: Xanthine-guanine phosphoribosyltransferase, gene gpt (SPA2438), UniProt Q5PF80, EC 2.4.2.-, 2.4.2.22
  guanine + 5-phospho-alpha-D-ribose 1-diphosphate => GMP + diphosphate [RHEA:25424]
  xanthine + 5-phospho-alpha-D-ribose 1-diphosphate => XMP + diphosphate [RHEA:10800]
  hypoxanthine + 5-phospho-alpha-D-ribose 1-diphosphate => IMP + diphosphate [RHEA:17973]
  Cofactors: Mg(2+)
  Location: Cell inner membrane; Peripheral membrane protein
  Function: Purine salvage pathway enzyme that catalyzes the transfer of the ribosyl-5-phosphate group from 5-phospho-alpha-D-ribose 1-diphosphate (PRPP) to the N9 position of the 6-oxopurines guanine and xanthine to form the corresponding ribonucleotides GMP (guanosine 5'-monophosphate) and XMP (xanthosine 5'-monophosphate), with the release of PPi. To a lesser extent, also acts on hypoxanthine.
  Evidence for the pathway: by sequence model
